Relations of Homo sapiens OTX1 in Comparative Toxicogenomics Database, through Pathway Commons
Gene-to-gene relations here were derived automatically, often by joining two papers through a shared chemical. They need not mean that one gene acts on the other.

OTX1 has its expression controlled by NOG [PMID 27188386].
OTX1 has its state changed by OGA.
OTX1 is affected by Arsenic [PMID 25304211]; N(alpha)-methyl-L-tryptophan [PMID 31054353]; Resveratrol [PMID 23557933]; aflatoxin B1 [PMID 27153756]; benzo[a]pyrene [PMID 27901495]; bis(2-ethylhexyl) phthalate [PMID 31163220]; cadmium dichloride [PMID 26472689]; copper(II) sulfate [PMID 19549813]; dicrotophos [PMID 28302478]; dorsomorphin [PMID 27188386]; enzyme inhibitor [PMID 23301498]; ethylbenzene [PMID 26018793]; formaldehyde [PMID 27905399]; hydroquinone O-beta-D-glucopyranoside [PMID 17103032]; iron dichloride [PMID 35984750]; kojic acid [PMID 16595896]; leflunomide [PMID 28988120]; methotrexate [PMID 24449571]; paracetamol [PMID 29067470]; silicon dioxide [PMID 25895662]; toluene [PMID 26018793]; trichostatin A [PMID 24935251]; tris(2-butoxyethyl) phosphate [PMID 29024780]; valproic acid [PMID 23179753, 24896083, 26272509, 27188386]; xylene [PMID 26018793].